Pathway: spermine degradation
Organism: Wigglesworthia glossinidia brevipalpis

Class: Amine and polyamine degradation

Member: Spermidine N(1)-acetyltransferase, gene speG (WIGBRp0020), UniProt P0DKR8, EC 2.3.1.57
  an alkane-alpha,omega-diamine + acetyl-CoA = an N-acetylalkane-alpha,omega-diamine + CoA + H(+) [RHEA:11116]
  spermidine + acetyl-CoA = N(1)-acetylspermidine + CoA + H(+) [RHEA:28150]
  spermidine + acetyl-CoA = N(8)-acetylspermidine + CoA + H(+) [RHEA:28270]
  spermine + acetyl-CoA = N(1)-acetylspermine + CoA + H(+) [RHEA:33099]
  Location: Cytoplasm
  Evidence for the pathway: by similarity
